Type: synthetic organic, approved drug

Targets:
1. farnesyl diphosphate synthase [FDPS] (inhibitor, inhibition; pIC50 6.3; human; PMID 10620343)
2. farnesyl diphosphate synthase [FDPS] (inhibitor, inhibition, selective; pIC50 7.3; human; PMID 11160603)

Ligand: alendronate